HrmF, L-DOPA dioxygenase (MITE MITE0000186; uniprot F8S6V7, genpept AEH41784.1)

Organism: Streptomyces griseoflavus
Cluster: hormaomycin, hormaomycin A1, hormaomycin A2, hormaomycin A3 (MIBiG BGC0000374)

Reaction 1: other. extradiol cleavage of L-DOPA, rearrangement to alkylproline derivative
  N[C@@H](Cc1ccc(O)c(O)c1)C(=O)O => O=C(O)C(=O)C=CC1=CN[C@H](C(=O)O)C1 (extradiol cleavage of L-DOPA, rearrangement to alkylproline derivative)
  reaction SMARTS: [#7:1]\[#6@:2](-[#6:11](-[#8:13])=[#8:12])-[#6:3]-[#6:4]1:[#6:10]:[#6:9](-[#8:14]):[#6:7](-[#8:8]):[#6:6]:[#6:5]:1>>[#6:3]1-[#6@@:2](/[#6:11](=[#8:12])-[#8:13])-[#7:1]-[#6:10]=[#6:4]-1-[#6:5]=[#6:6]-[#6:7](=[#8])-[#6:9](=[#8:8])-[#8:14]
  evidence: In vitro assay; doi:10.1016/j.chembiol.2010.12.018

References: doi:10.1016/j.chembiol.2010.12.018